Pathway figure: Therapeutic progress and challenges for triple negative breast cancer: targeted therapy and immunotherapy
Paper: Therapeutic progress and challenges for triple negative breast cancer: targeted therapy and immunotherapy. Ruoning Yang, et al. Mol Biomed. 2022 Dec;3:8. PMC8894518, F1
Possible Homo sapiens genes, matched automatically to the figure's text: AXL, EGFR, PTEN, MTOR

Caption: Receptor tyrosine kinases and associated pathways in TNBC. RTKs bind to extracellular ligands, then activated RTKs then activates downstream PI3K/AKT/ mTOR and Ras/MAPK pathway signaling pathways. After Ras family (N-Ras, M-Ras, H-Ras and K-Ras) is activated, downstream Raf, MEK and ERK in turn transfers the signals released from Ras to the nucleus, and finally drives tumor cell proliferation and survival. PI3K is firstly activated by RTKs, and then phosphorylates PIP2 into PIP3, which binds to AKT, and followed by phosphorylation of threonine. And AKT and mTOR are completely activated in turn. PTEN is a negative regulatory phosphatase of PI3K signaling, which can suppress tumor by converting PIP3 to PIP2
